Level of organisation: Molecular
Component: process DNA Strand Break (NCI:C25830), object Deoxyribonucleic acid (FMA:74412), action increased
Upstream events: Deposition of Energy; Increase, Oxidative DNA damage; Inadequate DNA repair; Increase, Oxidative Stress; Bulky DNA adducts, increase
Downstream events: Increase, Follicular atresia; Increase, Oocyte apoptosis; Inadequate DNA repair; Increase, Mutations; Increase, Chromosomal aberrations; Apoptosis; Increase, Cell cycle disruption; Increase, Cell injury/death; Altered Stress Response Signaling; Increase, Abnormal Neural Remodeling; Increased, DNA Damage-Repair
Taxa (evidence): human and other cells in culture
Life stages: All life stages (high)
Sex: Unspecific (high)

Name: Increase, DNA strand breaks
Key event 1635, AOP-Wiki

Part of:
- Deposition of energy leading to population decline via DNA strand breaks and follicular atresia (AOP 216, as key event)
- Deposition of energy leading to population decline via DNA strand breaks and oocyte apoptosis (AOP 238, as key event)
- Deposition of energy leading to lung cancer (AOP 272, as key event)
- Oxidative DNA damage leading to chromosomal aberrations and mutations (AOP 296, as key event)
- Alkylation of DNA leading to decreased sperm count (AOP 322, as key event)
- Increase in reactive oxygen species leading to growth inhibition via oxidative DNA damage and cell cycle disruption (AOP 324, as key event)
- Increase in reactive oxygen species leading to growth inhibition via oxidative DNA damage and cell death (AOP 325, as key event)
- Deposition of energy leads to abnormal vascular remodeling (AOP 470, as key event)
- Deposition of energy leading to occurrence of cataracts (AOP 478, as key event)
- Deposition of Energy Leading to Learning and Memory Impairment (AOP 483, as key event)
- DBDPE-induced DNA strand breaks and LDH activity inhibition leading to population growth rate decline via energy metabolism disrupt and apoptosis (AOP 592, as molecular initiating event)
- Excessive reactive oxygen species leading to growth inhibition via oxidative DNA damage (AOP 602, as key event)
- Bulky DNA adducts leading to chromosomal aberrations and mutations (AOP 644, as key event)

How it works:
DNA strand breaks are a type of damage resulting from the hydrolysis of phosphodiester groups in the backbone of DNA molecules (Gates, 2009) and can occur on a single strand (single strand breaks; SSBs) or both strands (double strand breaks; DSBs). SSBs arise when the sugar phosphate backbones connecting adjacent nucleotides in DNA are simultaneously hydrolyzed such that the hydrogen bonds between complementary bases are not able to hold the two strands together. DSBs are generated when both strands are simultaneously broken at sites that are sufficiently close to one another that base-pairing and chromatin structure are insufficient to keep the two DNA ends juxtaposed. As a consequence, the two DNA ends generated by a DSB can physically dissociate from one another, becoming difficult to repair and increasing the chance of inappropriate recombination with other sites in the genome (Jackson, 2002). SSB can turn into DSB if the replication fork stalls at the lesion leading to fork collapse. Strand breaks are intermediates in various biological events, including DNA repair (e.g., excision repair), as well as other normal cellular processes where DSBs act as genetic shufflers to generate genetic diversity for V(D)J recombination in lymphoid cells, and chromatin remodeling in both somatic cells and germ cells, and meiotic recombination in gametes. 
Strand breaks are intermediates in various biological events, including DNA repair (e.g., excision repair), V(D)J recombination in developing lymphoid cells and chromatin remodeling in both somatic cells and germ cells. The spectrum of damage can be complex, particularily if the stressor is from large amounts of deposited energy which can result in complex lesions and clustered damage defined as two or more oxidized bases, abasic sites or strand breaks on opposing DNA strands within a few helical turns. These lesions are more difficult to repair and have been studied in many types of models (Barbieri et al., 2019 and Asaithamby et al., 2011). DSBs and complex lesions are of particular concern, as they are considered the most lethal and deleterious type of DNA lesion. If misrepaired or left unrepaired, DSBs may drive the cell towards genomic instability, apoptosis or tumorigenesis (Beir, 1999).

How it is measured or detected:
Please refer to the table below for details regarding these and other methodologies for detecting DNA DSBs.
Method of Measurement | References | Description | OECD Approved Method?
Comet Assay (Single Cell Gel Eletrophoresis - Alkaline) | Collins, 2004; Olive and Banath, 2006; Platel et al., 2011; Nikolova et al., 2017 | To detect SSBs or DSBs, single cells are encapsulated in agarose on a slide, lysed, and subjected to gel electrophoresis at an alkaline pH (pH >13); DNA fragments are forced to move, forming a "comet"-like appearance | Yes
γ-H2AX Foci Quantification - Flow Cytometry | Rothkamm and Horn, 2009; Bryce et al., 2016 | Measurement of γ-H2AX immunostaining in cells by flow cytometry, normalized to total levels of H2AX | No
γ-H2AX Foci Quantification - Western Blot | Burma et al., 2001; Revet et al., 2011 | Measurement of γ-H2AX immunostaining in cells by Western blotting, normalized to total levels of H2AX | No
γ-H2AX Foci Quantification - Microscopy | Redon et al., 2010; Mah et al., 2010; Garcia-Canton et al., 2013 | Quantification of γ-H2AX immunostaining by counting γ-H2AX foci visualized with a microscope | No
γ-H2AX Foci Quantification - ELISA | Ji et al., 2017 | Measurement of γ-H2AX in cells by ELISA, normalized to total levels of H2AX | No
Pulsed Field Gel Electrophoresis (PFGE) | Ager et al., 1990; Gardiner et al., 1985; Herschleb et al., 2007; Kawashima et al., 2017 | To detect DSBs, cells are embedded and lysed in agarose, and the released DNA undergoes gel electrophoresis in which the direction of the voltage is periodically alternated; Large DNA fragments are thus able to be separated by size | No
The TUNEL (Terminal Deoxynucleotidyl Transferase dUTP Nick End Labeling) Assay | Loo, 2011 | To detect strand breaks, dUTPs added to the 3’OH end of a strand break by the DNA polymerase terminal deoxynucleotidyl transferase (TdT) are tagged with a fluorescent dye or a reporter enzyme to allow visualization | No
In Vitro DNA Cleavage Assays using Topoisomerase | Nitiss, 2012 | Cleavage of DNA can be achieved using purified topoisomerase; DNA strand breaks can then be separated and quantified using gel electrophoresis | No
PCR assay | Figueroa‑González & Pérez‑Plasencia, 2017 | Assay of strand breaks through the observation of DNA amplification prevention. Breaks block Taq polymerase, reducing the number of DNA templates, preventing amplification | No
Sucrose density gradient centrifuge | Raschke et al. 2009 | Division of DNA pieces by density, increased fractionation leads to lower density pieces, with the use of a sucrose cushion | No
Alkaline Elution Assay | Kohn, 1991 | Cells lysed with detergent-solution, filtered through membrane to remove all but intact DNA | No
Unwinding Assay | Nacci et al. 1992 | DNA is stored in alkaline solutions with DNA-specific dye and allowed to unwind following removal from tissue, increased strand damage associated with increased unwinding | Yes
STRIDE assay | Zilio and Ulrich, 2021 | STRIDE (SensiTive Recognition of Individual DNA Ends) combines in situ nick translation with the proximity ligation assay (PLA) to detect single-strand breaks (sSTRIDE) or double-strand breaks (dSTRIDE). In this process, lesions labeled through nick translation with biotinylated nucleotides are identified by a PLA signal, which arises from the interaction of two anti-biotin antibodies from different species. | No
sBLISS | Bouwmann et al. 2020 | sBLISS (in-suspension breaks labeling in situ and sequencing) labels double-strand breaks (DSBs) in cells immobilized on glass coverslips, using double-stranded oligonucleotide adaptors that facilitate selective linear amplification through T7-mediated in vitro transcription (IVT), followed by next-generation sequencing (NGS) library preparation | No
Update - non-endorsed (by You Song, 02/09/2026)
ToxCast/Tox21 assays (invitrodb v4.3): ATG_p53_CIS; TOX21_H2AX_HTRF_CHO_Agonist_ratio; APR_HepG2_P-H2AX

Taxonomic applicability:
Taxonomic applicability: DNA strand breaks are relevant to all species, including vertebrates such as humans, that contain DNA (Cannan & Pederson, 2016).
Life stage applicability: This key event is not life stage specific as all life stages display strand breaks. However, there is an increase in baseline levels of DNA strand breaks seen in older individuals though it is unknown whether this change due to increased break induction or a greater retention of breaks due to poor repair (White & Vijg, 2016).
Sex applicability: This key event is not sex specific as both sexes display evidence of strand breaks. In some cell types, such as peripheral blood mononuclear cells, males show higher levels of single strand breaks than females (Garm et al., 2012).
Evidence for perturbation by a stressor: There are studies demonstrating that increased DNA strand breaks can result from exposure to multiple stressor types including ionizing & non-ionizing radiation, chemical agents, and oxidizing agents (EPRI, 2014; Hamada, 2014; Cencer et al., 2018; Cannan & Pederson, 2016; Yang et al., 1998).

References:
Ager, D. D., et al. (1990). Measurement of radiation-induced DNA double-strand breaks by pulsed-field gel electrophoresis. Radiation research, 122/(2), 181–187.
Anderson, D. & Laubenthal J. (2013), “Analysis of DNA Damage via Single-Cell Electrophoresis. In: Makovets S, editor. DNA Electrophoresis. Totowa.”, NJ: Humana Press. p 209-218.
Asaithamby, A., B. Hu and D.J. Chen. (2011) “Unrepaired clustered DNA lesions induce chromosome breakage in human cells.” Proc Natl Acad Sci U S A 108(20): 8293-8298 .
Barbieri, S., G. Babini, J. Morini et a l (2019). . Predicting DNA damage foci and their experimental readout with 2D microscopy: a unified approach applied to photon and neutron exposures. Scientific Reports 9(1): 14019
Bouwman, B. et al. (2020), “Genome-wide detection of DNA double-strand breaks by in-suspension BLISS”, Nature protocols,.15/12, Springer Nature, London, https://doi.org/10.1038/s41596-020-0397-2
Bryce, S. et al. (2016), “Genotoxic mode of action predictions from a multiplexed flow cytometric assay and a machine learning approach.”, Environ Mol Mutagen. 57:171-189. Doi: 10.1002/em.21996.
Burma, S. et al. (2001), “ATM phosphorylates histone H2AX in response to DNA double-strand breaks.”, J Biol Chem, 276(45): 42462-42467. doi:10.1074/jbc.C100466200
Cannan, W.J. and D.S. Pederson (2016), "Mechanisms and Consequences of Double-Strand DNA Break Formation in Chromatin.", Journal of Cellular Physiology, Vol.231(/1), Wiley, New York, https://doi.org/10.1002/jcp.25048.
Cencer, C. et al. (2018), “PARP-1/PAR Activity in Cultured Human Lens Epithelial Cells Exposed to Two Levels of UVB Light”, Photochemistry and Photobiology, Vol.(94/1), Wiley-Blackwell, Hoboken, https://doi.org/10.1111/php.12814.
Charlton, E. D. et al. (1989), “Calculation of Initial Yields of Single and Double Stranded Breaks in Cell Nuclei from Electrons, Protons, and Alpha Particles.”, Int. J. Radiat. Biol. 56(1): 1-19. doi: 10.1080/09553008914551141.
Collins, R. A. (2004), “The Comet Assay for DNA Damage and Repair. Molecular Biotechnology.”, Mol Biotechnol. 26(3): 249-61. doi:10.1385/MB:26:3:249
EPRI (2014), Epidemiology and mechanistic effects of radiation on the lens of the eye: Review and scientific appraisal of the literature, EPRI, California.
Figueroa‑González, G. and C. Pérez‑Plasencia. (2017), “Strategies for the evaluation of DNA damage and repair mechanisms in cancer”, Oncology Letters, Vol.133(/6), Spandidos Publications, Athens, https://doi.org/10.3892/ol.2017.6002.
Garcia-Canton, C. et al. (2013), “Assessment of the in vitro p-H2AX assay by High Content Screening asa novel genotoxicity test.”, Mutat Res. 757:158-166. Doi: 10.1016/j.mrgentox.2013.08.002
Gardiner, K. et al. (1986), “Fractionation of Large Mammalian DNA Restriction Fragments Using Vertical Pulsed-Field Gradient Gel Electrophoresis.”, Somatic Cell and Molecular Genetics. 12(2): 185-95.Doi: 10.1007/bf01560665.
Garm, C. et al. (2012), “Age and gender effects on DNA strand break repair in peripheral blood mononuclear cells”, Aging Cell, Vol.12/1, Blackwell Publishing Ltd, Oxford, https://doi.org/10.1111/acel.12019.
Hamada, N. (2014), “What are the intracellular targets and intratissue target cells for radiation effects?”, Radiation research, Vol. 181/1, The Radiation Research Society, Indianapolis, https://doi.org/10.1667/RR13505.1.
Herschleb, J. et al. (2007), “Pulsed-field gel electrophoresis.”, Nat Protoc. 2(3): 677-684. doi:10.1038/nprot.2007.94
Iliakis, G. et al. (2015), “Alternative End-Joining Repair Pathways Are the Ultimate Backup for Abrogated Classical Non-Homologous End-Joining and Homologous Recombination Repair: Implications for the Formation of Chromosome Translocations.”, Mutation Research/Genetic Toxicology and Environmental Mutagenesis. 2(3): 677-84. doi: 10.1038/nprot.2007.94
Jackson, S. (2002). “Sensing and repairing DNA double-strand breaks.”, Carcinogenesis. 23:687-696. Doi:10.1093/carcin/23.5.687.
Ji, J. et al. (2017), “Phosphorylated fraction of H2AX as a measurement for DNA damage in cancer cells and potential applications of a novel assay.”, PLoS One. 12(2): e0171582. doi:10.1371/journal.pone.0171582
Kawashima, Y.(2017), “Detection of DNA double-strand breaks by pulsed-field gel electrophoresis.”, Genes Cells 22:84-93. Doi: 10.1111/gtc.12457.
Khoury, L. et al. (2013), “Validation of high-throughput genotoxicity assay screening using cH2AX in-cell Western assay on HepG2 cells.”, Environ Mol Mutagen, 54:737-746. Doi: 10.1002/em.21817.
Khoury, L. et al. (2016), “Evaluation of four human cell lines with distinct biotransformation properties for genotoxic screening.”, Mutagenesis, 31:83-96. Doi: 10.1093/mutage/gev058.
Kohn, K.W. (1991), “Principles and practice of DNA filter elution”, Pharmacology & Therapeutics, Vol.49(/1), Elsevier, Amsterdam, https://doi.org/10.1016/0163-7258(91)90022-E.
Loo, DT. (2011), “In Situ Detection of Apoptosis by the TUNEL Assay: An Overview of Techniques. In: Didenko V, editor. DNA Damage Detection In Situ, Ex Vivo, and In Vivo. Totowa.”, NJ: Humana Press. p 3-13.doi: 10.1007/978-1-60327-409-8_1.
Mah, L. J. et al. (2010), “Quantification of gammaH2AX foci in response to ionising radiation.”, J Vis Exp(38). doi:10.3791/1957.
Nacci, D. et al. (1992), “Application of the DNA alkaline unwinding assay to detect DNA strand breaks in marine bivalves”, Marine Environmental Research, Vol.33(/2), Elsevier BV, Amsterdam, https://doi.org/10.1016/0141-1136(92)90134-8.
Nikolova, T., F. et al. (2017), “Genotoxicity testing: Comparison of the γH2AX focus assay with the alkaline and neutral comet assays.”, Mutat Res 822:10-18. Doi: 10.1016/j.mrgentox.2017.07.004.
Nitiss, J. L. et al. (2012), “Topoisomerase assays. ”, Curr Protoc Pharmacol. Chapter 3: Unit 3 3.
OECD. (2014). Test No. 489: “In vivo mammalian alkaline comet assay.” OECD Guideline for the Testing of Chemicals, Section 4 .
Olive, P. L., & Banáth, J. P. (2006), “The comet assay: a method to measure DNA damage in individual cells.”, Nature Protocols. 1(1): 23-29. doi:10.1038/nprot.2006.5.
Platel A. et al. (2011), “Study of oxidative DNA damage in TK6 human lymphoblastoid cells by use of the thymidine kinase gene-mutation assay and the in vitro modified comet assay: Determination of No-Observed-Genotoxic-Effect-Levels.”, Mutat Res 726:151-159. Doi: 10.1016/j.mrgentox.2011.09.003.
Raschke, S., J. Guan and G. Iliakis. (2009), “Application of alkaline sucrose gradient centrifugation in the analysis of DNA replication after DNA damage”, Methods in Molecular Biology, Vol.521, Humana Press, Totowa, https://doi.org/10.1007/978-1-60327-815-7_18.
Redon, C. et al. (2010), “The use of gamma-H2AX as a biodosimeter for total-body radiation exposure in non-human primates.”, PLoS One. 5(11): e15544. doi:10.1371/journal.pone.0015544
Revet, I. et al. (2011), “Functional relevance of the histone γH2Ax in the response to DNA damaging agents.” Proc Natl Acad Sci USA.108:8663-8667. Doi: 10.1073/pnas.1105866108
Rogakou, E.P. et al. (1998), “DNA Double-stranded Breaks Induce Histone H2AX Phosphorylation on Serine 139.” , J Biol Chem, 273:5858-5868. Doi: 10.1074/jbc.273.10.5858
Rothkamm, K. & Horn, S. (2009), “γ-H2AX as protein biomarker for radiation exposure.”, Ann Ist Super Sanità, 45(3): 265-71.
White, R.R. and J. Vijg. (2016), “Do DNA Double-Strand Breaks Drive Aging?”, Molecular Cell, Vol.63, Elsevier, Amsterdam, http://doi.org/10.1016/j.molcel.2016.08.004.
Yang, Y. et al. (1998), “The effect of catalase amplification on immortal lens epithelial cell lines”, Experimental Eye Research, Vol.67(/6), Academic Press Inc, Cambridge, https://doi.org/10.1006/exer.1998.0560. 
Zilio, N. and H. D. Ulrich (2021), “Exploring the SSBreakome: genome-wide mapping of DNA single-strand breaks by next-generation sequencing”, The FEBS journal, 288(13), Wiley, Hoboken, https://doi.org/10.1111/febs.15568